Tryptophol (cpd00704) in ModelSEED biochemistry

formula C10H11NO, charge 0, mass 161.0; SMILES OCCc1c[nH]c2ccccc12; InChIKey MBBOMCVGYCRMEA-UHFFFAOYSA-N

Synonyms: (indol-3-yl)ethanol; 1H-indole-3-ethanol; 1H-indolyl-3-ethanol; 2-(1H-indol-3-yl)ethanol; 2-(indol-3-yl)ethanol; 3-(2-hydroxyethyl)indole; Indole-3-ethanol; Tryptophanol

KEGG C00955; MetaCyc CPD-341; ChEBI 17890; BiGG ind3eth

Formed in:
- Tryptophol [inside] <=> Tryptophol [outside] (rxn13324)
Consumed in:
- NAD + Tryptophol <=> NADH + H+ + Indoleacetaldehyde (rxn01938, EC 1.1.1.190)
- NADP + Tryptophol <=> NADPH + H+ + Indoleacetaldehyde (rxn01939, EC 1.1.1.191, 1.1.1.2)
- O2 + 2 H+ + Tryptophol => H2O + indole-3-glycol (rxn24074, EC 1.13.99.3)
- Tryptophol + NAD-P-OR-NOP <=> H+ + Indoleacetaldehyde + NADH-P-OR-NOP (rxn24107, EC 1.1.1.71)
- O2 + Tryptophol + Donor-H2 <=> H2O + Acceptor + indole-3-glycol (rxn40665, EC 1.13.99.-)
- H2O + O2 + Tryptophol => H2O2 + indole-3-glycol (rxn58593)
- O2 + Tryptophol => H2O2 + 2-(-indol-3-ylidene)ethanol (rxn59516)